Relations of Homo sapiens MIR6732 in Comparative Toxicogenomics Database, through Pathway Commons

MIR6732 is affected by chromium(6+) [PMID 35101437]; sodium arsenite [PMID 34032870].